D-erythrose-4-phosphate dehydrogenase (gene EPD, UniProt A1AFB1, HMDBP12921); also called E4PDH

Organism: Escherichia coli APEC O1
EC: 1.2.1.72
Specific function: Catalyzes the NAD-dependent conversion of D-erythrose 4-phosphate to 4-phosphoerythronate.
Domains: Gp_dh_C (PF02800), Gp_dh_N (PF00044)

Associated metabolites
D-Erythrose

Pathways
Biosynthesis of cofactors (map01240); pyridoxine 5'-phosphate biosynthesis; Vitamin B6 metabolism (map00750)

Gene Ontology
Biological process: pyridoxal phosphate biosynthetic process; pyridoxine biosynthetic process
Cellular component: cytoplasm
Molecular function: NAD binding; erythrose-4-phosphate dehydrogenase activity

References
PMID 17293413